Cytochrome b-c1 complex subunit 1, mitochondrial (COR1, YBL045C, UniProt P07256); also called Complex III subunit 1, Core protein I, Ubiquinol-cytochrome-c reductase complex core protein 1

Organism: Saccharomyces cerevisiae S288C
Location: Mitochondrion inner membrane
General function: Involved in metalloendopeptidase activity
Specific function: Component of the ubiquinol-cytochrome c reductase complex (complex III or cytochrome b-c1 complex), which is part of the mitochondrial respiratory chain that generates an electrochemical potential coupled to ATP synthesis. The complex couples electron transfer from ubiquinol to cytochrome c. COR1 may mediate formation of the complex between cytochromes c and c1

Gene Ontology:
Function: hydrolase activity; peptidase activity; peptidase activity, acting on L-amino acid peptides; endopeptidase activity; metalloendopeptidase activity; binding; ion binding; cation binding; metal ion binding; transition metal ion binding; zinc ion binding; catalytic activity
Process: macromolecule metabolic process; protein metabolic process; proteolysis; metabolic process

References:
PMID 3023384, PMID 7871888, PMID 7813418, PMID 17322287, PMID 11502169, PMID 14562106, PMID 18407956, PMID 10873857, PMID 11880631